Pathway: polyunsaturated fatty acid biosynthesis
Organism: Leishmania major

Class: Lipid metabolism

Member: Fatty acid elongase 5, gene ELO5, UniProt Q4QJ85, EC 2.3.1.-
  an acyl-CoA + malonyl-CoA + H(+) => a 3-oxoacyl-CoA + CO2 + CoA [RHEA:50252]
  Location: Endoplasmic reticulum membrane; Multi-pass membrane protein
  Function: Involved in the synthesis of fatty acids (PubMed:17222186). Elongates C20 polyunsaturated fatty acids (PUFAs) with a preference for n-6 PUFAs (PubMed:17222186).
  Evidence for the pathway: curator inference
Member: Fatty acid elongase 6, gene ELO6, UniProt Q4Q5G6, EC 2.3.1.-
  Location: Endoplasmic reticulum membrane; Multi-pass membrane protein
  Function: Involved in the synthesis of fatty acids (PubMed:17222186). Elongates C18 polyunsaturated fatty acids (PUFAs) with a preference for Delta6 PUFAs (PubMed:17222186).
  Evidence for the pathway: curator inference
